Relations of Homo sapiens MKLN1 in Comparative Toxicogenomics Database, through Pathway Commons
This database curates links between chemicals and genes. Its gene-to-gene pairs are inferred by rule, often only because both genes are linked to the same chemical, so the cited papers may not show a direct effect.

MKLN1 has its expression controlled by NOG [PMID 27188386].
MKLN1 is affected by (-)-epigallocatechin 3-gallate [PMID 22079256]; Aflatoxin B2 alpha [PMID 30157460]; Arsenic [PMID 25304211]; CGP 52608 [PMID 28238834]; N(alpha)-methyl-L-tryptophan [PMID 31054353]; Resveratrol [PMID 23557933]; Vincristine [PMID 23649840]; Zinc deficiency [PMID 18593933]; acrolein [PMID 32699268, 32845096]; aflatoxin B1 [PMID 21641981, 27153756, 30157460]; alpha-pinene [PMID 32699268]; benzo[a]pyrene [PMID 26238291, 27901495, 30157460]; benzo[a]pyrene diol epoxide I [PMID 26238291]; benzo[e]pyrene [PMID 30157460]; bisphenol A [PMID 20678512, 33221593, 34947998]; calcitriol [PMID 21592394]; copper(II) sulfate [PMID 19549813]; crocidolite asbestos [PMID 18687144]; cylindrospermopsin [PMID 24921660]; dicrotophos [PMID 28302478]; dorsomorphin [PMID 27188386]; formaldehyde [PMID 23649840]; methapyrilene [PMID 30157460]; methyl methanesulfonate [PMID 23649840]; methylmercury chloride [PMID 26272509, 27188386, 28001369].
MKLN1 is affected by ozone [PMID 32699268, 32845096]; p-chloromercuribenzoic acid [PMID 26272509, 27188386]; paracetamol [PMID 21420995]; potassium chromate [PMID 22079256]; propanal [PMID 26079696]; sunitinib [PMID 31533062]; temozolomide [PMID 31758290]; testosterone [PMID 21592394]; thimerosal [PMID 27188386]; torcetrapib [PMID 23228038]; trichostatin A [PMID 24935251, 26272509, 27188386]; tris(2-butoxyethyl) phosphate [PMID 29024780]; valproic acid [PMID 23179753, 24935251, 25192806, 25979313, 28001369]; volatile organic compound [PMID 32699268].
MKLN1 is in a complex with RORA.